BDKRB2 (Homo sapiens): relations recorded in PhosphoSitePlus

BDKRB2 has its phosphorylation controlled by GRK4 [PMID 11517230, 22617229, 23911959, 24670416, 24719451, 27251275]; PRKCA [PMID 11517230]; SRC [PMID 16226010].